Data on one enzyme class from the literature (BRENDA)
Reaction: sulfite + a quinone + H2O = sulfate + a quinol
Natural substrates and products in Aquifex aeolicus: sulfite + decyl-ubiquinone + H2O <=> sulfate + decyl-ubiquinol [Boughanemi 2020]
Substrates and products in Aquifex aeolicus: the enzyme catalyzes sulfite oxidation using Nitro-blue tetrazolium as artificial electron acceptor at pH 7.8 and 60°C. The enzyme specifically oxidizes sulfite but can work in the reverse direction, reduction of sulfur or tetrathionate, using reduced methyl viologen (MV) as electron donor, thiosulfate is not able to act as an electron acceptor from MV, absence of reduction of thiosulfate by SoeABC. Oxidation of sodium tetrathionate by SoeABC is performed using DCPIP (2,6-dichlorophenolindophenol) in the presence or absence of phenazine methosulfate (PMS). No oxidation of sulfite, tetrathionate, polysulfide or thiosulfate, SoeABC seems therefore to oxidize sulfite specifically [Boughanemi 2020]; sulfur + reduced methyl viologen + H2O -> H2S + oxidized methyl viologen [Boughanemi 2020]; tetrathionate + reduced methyl viologen + H2O -> ? + oxidized methyl viologen [Boughanemi 2020]
Cofactors in Aquifex aeolicus: molybdenum cofactor (enzyme Soe contains, in its active site, a molybdenum atom coordinated by two molecules of pyranopterin guanosine dinucleotide (therefore also named Mo-bisPGD enzymes) rather than a single pyranopterin) [Boughanemi 2020]
Metals and ions in Aquifex aeolicus: Molybdenum (required, enzyme Soe contains, in its active site, a molybdenum atom coordinated by two molecules of pyranopterin guanosine dinucleotide (therefore also named Mo-bisPGD enzymes) rather than a single pyranopterin) [Boughanemi 2020]
Inhibitors (-) in Aquifex aeolicus: 2-heptyl-4-hydroxyquinoline N-oxide (HQNO, complete inhibition at 0.01 mM) [Boughanemi 2020]; antimycin A (55% inhibition at 0.027 mM) [Boughanemi 2020]
KM in Aquifex aeolicus: Michaelis-Menten kinetics [Boughanemi 2020]; 0.0026 mM for sulfite (pH 8.3, 55°C, with decyl-ubiquinone) [Boughanemi 2020]; 0.034 mM for sulfite (pH 8.3, 55°C, with Nitro-blue tetrazolium) [Boughanemi 2020]
kcat in Aquifex aeolicus: 52.9 s-1 for sulfite (pH 8.3, 55°C, with decyl-ubiquinone) [Boughanemi 2020]; 567 s-1 for sulfite (pH 8.3, 55°C, with Nitro-blue tetrazolium) [Boughanemi 2020]
kcat/KM in Aquifex aeolicus: 16676.5 mM-1 s-1 for sulfite (pH 8.3, 55°C, with Nitro-blue tetrazolium) [Boughanemi 2020]; 20346 mM-1 s-1 for sulfite (pH 8.3, 55°C, with decyl-ubiquinone) [Boughanemi 2020]
Specific activity in Aquifex aeolicus: 84.2 µmol/min/mg (purified enzyme, substrate sulfite, pH 8.3, 55°C) [Boughanemi 2020]
Function in Aquifex aeolicus: evolution (phylogenetic tree of Mo-bisPGD enzymes involved in sulfur compounds conversion, phylogenetic analysis, overview) [Boughanemi 2020]; metabolism (SoeABC is involved in the sulfite oxidation in the marine hyperthermophilic bacterium Aquifex aeolicus) [Boughanemi 2020]; the SoeABC enzyme is a member of the DMSO-reductase family of molybdenum enzymes, or complex iron-sulfur molybdoenzymes (CISM) family [Boughanemi 2020]; physiological function (electrons generated by sulfite oxidation in the cytoplasm enter the respiratory chain at the level of quinones) [Boughanemi 2020]
Localisation in Aquifex aeolicus: membrane (the enzyme is membrane-bound and quinone reactive (via the SoeC subunit), facing the cytoplasm where SoeB (a module that carries FeeS centers) and the SoeA (the Mo-carrying catalytic subunit) are exposed. The enzyme is a large membrane-bound complex, formerly called SreABC) [Boughanemi 2020]
Subunits in Aquifex aeolicus: hexamer (dimer of trimer (alphabetagamma)2) [Boughanemi 2020]
Molecular weight in Aquifex aeolicus: 211000 Da (monomeric trimer, gel filtration) [Boughanemi 2020]; 389000 Da (dimeric trimer, gel filtration) [Boughanemi 2020]
pH optimum in Aquifex aeolicus: 7.8 (cell membrane fraction, assay at) [Boughanemi 2020]; 8.2 (purified enzyme, reduction assay at) [Boughanemi 2020]; 8.3 (purified enzyme, oxidation reaction) [Boughanemi 2020]
Temperature optimum in Aquifex aeolicus: 55 °C (oxidation reaction) [Boughanemi 2020]; 55-70 °C (reduction reaction) [Boughanemi 2020]
Cloning in Aquifex aeolicus: sequence comparisons and phylogenetic analysis [Boughanemi 2020]
Purification in Aquifex aeolicus: native enzyme 23fold from cell membranes via solubilization by various non-ionic detergents, centrifugation at 40000 x g, followed by anion exchange chromatography, ultrafiltration, and gel filtration [Boughanemi 2020]
Substrates and products in Allochromatium vinosum: sulfite + ferricyanide -> sulfate + ferrocyanide [Dahl 2013]
Function in Allochromatium vinosum: physiological function (SoeABC is the major sulfite-oxidizing enzyme in Allochromatium vinosum. The periplasmic sulfur substrate-binding protein SoxYZ is needed in parallel to the cytoplasmic enzymes for effective sulfite oxidation. A SoeABC-deficient mutant displays about 17% of wild-type sulifte oxidation. A knockout of both adenosine-5'-phosphosulfate reductase gene aprB and soeA leads to an additive effect with a residual specific rate of sulfite oxidation for whole cells of only 7%) [Dahl 2013]
Expression in Allochromatium vinosum: up-regulated (transcription of all SoeABC genes is about 3fold increased during photolithoautotrophic growth on sulfide or thiosulfate compared to photo organoheterotrophic growth on malate) [Dahl 2013]
Localisation in Allochromatium vinosum: cytoplasm (subunits SoeA and SoeB are located in the cytoplasm and attached to the cytoplasmic membrane by interaction with subunit SoeC) [Dahl 2013]
Subunits in Allochromatium vinosum: x * 108950, molybdoprotein SoeA carrying one [Fe4S4] cluster at the N-terminus, x * 26995, iron-sulfur protein SoeB, predicted to bind four [Fe4S4] clusters, and x * 35715, NrfD/PsrC-like membrane protein SoeC with eight transmembrane helices [Dahl 2013]
Molecular weight in Allochromatium vinosum: 171660 Da (1 x 108950 Da, SoeA, + 1 x 26995 Da, SoeB, + 1 x 35715 Da, SoeC) [Dahl 2013]
Function in Chlorobaculum tepidum: physiological function (a mutant in which the region between genes CT0868 and CT0876 is replaced by a transposon insertion resulting in the truncation or deletion of nine genes including a quinone-interacting membrane-bound oxidoreductase (Qmo) complex (CT0866-0868), hypothetical proteins (CT0869-0875) and sulfide:quinone oxidoreductase is completely defective for growth on thiosulfate as the sole electron donor, but only slightly defective for growth on sulfide or thiosulfate plus sulfide. The strain does not oxidize thiosulfate and also displayes a defect in acetate assimilation under all growth conditions) [Chan 2008]
Expression in Chlorobaculum tepidum: expression during thiosulfate oxidation and into early stationary phase [Chan 2008]
Substrates and products in Allochromatium vinosum DSM 180: sulfite + ferricyanide -> sulfate + ferrocyanide [Dahl 2013]

Enzyme: EC 1.8.5.6: sulfite dehydrogenase (quinone).
Class: Oxidoreductases > Acting on a sulfur group of donors > With a quinone or similar compound as acceptor
Synonyms: Alvin_2489, Alvin_2490, Alvin_2491, CT0876, quinone-reducing molybdenum sulfite dehydrogenase, soeAB, SoeABC, SreABC, sulfur reductase
MetaCyc pathways: sulfite oxidation V (SoeABC)
Protein in Aquifex aeolicus: dmsA (O67280), dmsB1 (O67279), dmsC (O67278) (subunits SreA, SreB, and SreC) [Boughanemi 2020]
Names used in Aquifex aeolicus: quinone-reducing molybdenum sulfite dehydrogenase [Boughanemi 2020]; SoeABC [Boughanemi 2020]; SreABC [Boughanemi 2020]; sulfur reductase [Boughanemi 2020]
Protein in Allochromatium vinosum: soeA (D3RNN8), soeB (D3RNN7), soeC (D3RNN6) (D3RNN8 i.e. subunit SoeA, D3RNN7 i.e. subunit SoeB, D3RNN6 i.e. subunit SoeC) [Dahl 2013]
Names used in Allochromatium vinosum: Alvin_2489 [Dahl 2013]; Alvin_2490 [Dahl 2013]; Alvin_2491 [Dahl 2013]; SoeABC [Dahl 2013]
Protein in Chlorobaculum tepidum: CT0876 (Q8KE17) [Chan 2008]
Names used in Chlorobaculum tepidum: CT0876 (locus name) [Chan 2008]
Protein in Allochromatium vinosum DSM 180: soeA (D3RNN8), soeB (D3RNN7), soeC (D3RNN6) (D3RNN8 i.e. subunit SoeA, D3RNN7 i.e. subunit SoeB, D3RNN6 i.e. subunit SoeC) [Dahl 2013]
Protein in Chlorobaculum tepidum DSM 12025: CT0876 (Q8KE17) [Chan 2008]

References:
[Chan 2008] Chan, L.; Weber, T.; Morgan-Kiss, R.; Hanson, T. A genomic region required for phototrophic thiosulfate oxidation in the green sulfur bacterium Chlorobium tepidum (syn. Chlorobaculum tepidum) (2008), Microbiology, 154, 818-829.
[Dahl 2013] Dahl, C.; Franz, B.; Hensen, D.; Kesselheim, A.; Zigann, R. Sulfite oxidation in the purple sulfur bacterium Allochromatium vinosum: Identification of SoeABC as a major player and relevance of SoxYZ in the process (2013), Microbiology, 159, 2626-2638.
[Boughanemi 2020] Boughanemi, S.; Infossi, P.; Giudici-Orticoni, M.T.; Schoepp-Cothenet, B.; Guiral, M. Sulfite oxidation by the quinone-reducing molybdenum sulfite dehydrogenase SoeABC from the bacterium Aquifex aeolicus (2020), Biochim. Biophys. Acta, 1861, 148279 .